FBXO15: pathway-derived functional interactions
Reactome functional interaction network. Organism: Homo sapiens.

- FBXO15 acts on [catalysis, same complex, shared input] UBE2A.
- FBXO15 acts on and is acted on by [catalysis, same complex, shared input] CCDC22, COMMD1, CUL1, DCUN1D3, RBX1, RPS27A, SKP1, UBA52, UBB, UBC.
- FBXO15 acts on and is acted on by [catalysis, shared input] BTRC, CCNF, DTX3L, FBXL12, FBXL13, FBXL14, FBXL15, FBXL16, FBXL18, FBXL19, FBXL20, FBXL21P, FBXL22, FBXL3, FBXL4, FBXL5, FBXL7, FBXL8, FBXO10, FBXO11, FBXO17, FBXO2, FBXO21, FBXO22, FBXO27, FBXO30, FBXO31, FBXO32, FBXO4, FBXO40, FBXO41, FBXO44, FBXO6, FBXO7, FBXO9, FBXW10, FBXW11, FBXW12, FBXW2, FBXW4, FBXW5, FBXW7, FBXW8, FBXW9, HECTD2, HERC5, HERC6, HUWE1, LMO7, LONRF1, MIB2, MYLIP, NEDD4L, RBBP6, RBCK1, RLIM, RNF114, RNF115, RNF144B, RNF19A, RNF19B, RNF213, RNF217, SIAH1, SIAH2, SKP2, SMURF2, SPSB1, TRIM21, TRIM36, TRIM69, TRIP12, UBR2, UNKL, WSB1, ZNRF1, ZNRF2.
- FBXO15 is acted on by [catalysis, inhibition, same complex, shared input] DCUN1D1, NEDD8, UBE2M.
- FBXO15 is acted on by [catalysis] COPS2, COPS3, COPS4, COPS5, COPS6, COPS7A, COPS7B, COPS8, GPS1.
- FBXO15 is functionally linked, without direction, to [same complex, shared input] CAND1.